ESYT1 (extended synaptotagmin-like protein 1)
Signalling relations curated in SPIKE. Organism: Homo sapiens.

- Interacts with: IKBKG (Y2H) [PMID 14743216, 17145710]; YWHAZ [PMID 15161933]